Reaction: N,N'-dimethylurea (MNXM12327) + N-methyl urea (MNXM12405) + H(+) (MNXM1) + glyoxylate (MNXM69) = S-(+)-3,6,8-trimethylallantoin (MNXM6778) + 2 H2O (WATER)
Mass and charge balanced.
Compounds:
- N,N'-dimethylurea (MNXM12327; chebi:80472), C3H8N2O, charge 0, SMILES CNC(=O)NC
- N-methyl urea (MNXM12405; chebi:44383), C2H6N2O, charge 0, SMILES CNC(N)=O
- H(+) (MNXM1; mnx:PROTON), H, charge 1, SMILES [H+]
- glyoxylate (MNXM69; chebi:36655), C2HO3, charge -1, SMILES O=CC(=O)[O-]
- S-(+)-3,6,8-trimethylallantoin (MNXM6778; metacycM:CPD-16699), C7H12N4O3, charge 0, SMILES CNC(=O)N(C)[C@@H]1NC(=O)N(C)C1=O
- H2O (WATER; mnx:WATER), H2O, charge 0, SMILES [H]O[H]

The same reaction in each source database:
- KEGG: 3,6,8-Trimethylallantoin + 2 H2O <=> N,N'-Dimethylurea + N-Methylurea + Glyoxylate
- ModelSEED: 2 H2O + 3,6,8-Trimethylallantoin = Glyoxalate + H+ + Methylurea + 1,3-Dimethylurea

Names: R07982

Source identifiers: KEGG R07982, ModelSEED rxn15711
MetaNetX MNXR150119
